MNXR172221: penicillopepsin

Reaction: N-Acetyl-Ala-Ala-Lys (MNXM1099695) + p-Nitrophenylalanyl-Ala-Ala-amide (MNXM1099701) = N-Acetyl-Ala-Ala-Lys-p-nitrophenylalanyl-Ala-Ala-amide (MNXM1099704) + H2O (WATER)
Not balanced or not checked.
Compounds:
- N-Acetyl-Ala-Ala-Lys (MNXM1099695; sabiorkM:30136)
- p-Nitrophenylalanyl-Ala-Ala-amide (MNXM1099701; sabiorkM:30142)
- N-Acetyl-Ala-Ala-Lys-p-nitrophenylalanyl-Ala-Ala-amide (MNXM1099704; sabiorkM:30145)
- H2O (WATER; mnx:WATER), H2O, charge 0, SMILES [H]O[H]
EC numbers: 3.4.23.20 (penicillopepsin)

The same reaction in each source database:
- SABIO-RK 14335: H2O + N-Acetyl-Ala-Ala-Lys-p-nitrophenylalanyl-Ala-Ala-amide = N-Acetyl-Ala-Ala-Lys + p-Nitrophenylalanyl-Ala-Ala-amide
